Enzyme: channel-conductance-controlling ATPase
EC 5.6.1.6
Class: Isomerases > Isomerases altering macromolecular conformation > Enzymes altering polypeptide conformation or assembly
Systematic name: ATP phosphohydrolase (channel-conductance-controlling)
Also called: cystic fibrosis transmembrane conductance regulator; CFTR (gene name)

Reaction
ATP + H2O + closed Cl- channel = ADP + phosphate + open Cl- channel

Substrates
ATP; H2O; closed Cl- channel

Products
ADP; phosphate; open Cl- channel

Comment
ABC-type (ATP-binding cassette-type) ATPase, characterized by the presence of two similar ATP-binding domains. The enzyme is found in animals, and in humans its absence brings about cystic fibrosis. Unlike most of the ABC transporters, chloride pumping is not directly coupled to ATP hydrolysis. Instead, the passive flow of anions through the channel is gated by cycles of ATP binding and hydrolysis by the ATP-binding domains. The enzyme is also involved in the functioning of other transmembrane channels.

Orthologs
cystic fibrosis transmembrane conductance regulator (CFTR, ABCC7, K05031): human CFTR

History
EC 5.6.1.6 created 2000 as EC 3.6.3.49, transferred 2018 to EC 5.6.1.6

References
Chen M and Zhang JT. Membrane insertion, processing, and topology of cystic fibrosis transmembrane conductance regulator (CFTR) in microsomal membranes. Mol Membr Biol 13:33-40 (1996) PMID:9147660
Tusnady GE et al. Membrane topology distinguishes a subfamily of the ATP-binding cassette (ABC) transporters. FEBS Lett 402:1-3 (1997) PMID:9013845
Sheppard DN and Welsh MJ. Structure and function of the CFTR chloride channel. Physiol Rev 79:S23-45 (1999) PMID:9922375
Hwang TC and Sheppard DN. Gating of the CFTR Cl- channel by ATP-driven nucleotide-binding domain dimerisation. J Physiol 587:2151-61 (2009) PMID:19332488
